Organism: Homo sapiens

Regulation collected from pathway and interaction resources:
- Signalling regulators without a cited paper, each inhibits [this gene product]: MAD1L1 [Wang]
- Signalling regulators without a cited paper, each activates [this gene product]: MAX, MYC [Wang]
- MYC (Myc proto-oncogene protein) induces transcription of [this gene product] [ExTRI, SIGNOR; PMID 11909865, 22672838]

Intercellular roles and location: intracellular, transmembrane

Target: MYCT1
Identifier: Q8N699
Protein name: Myc target protein 1